Regulated operon: acsA
Species: Bacillus subtilis 168
Database: DBTBS 4.1

Genes
Genes Synonyms Direction Genome position Function COG ID
acsA
- 3038213..3039931 COG0365I

Operon evidence: Genome analysis
Reference: Grundy FJ, et al. (1993)

Promoters

Binding factor Regulation Location Absolute position Binding seq.(cis-element) Experimental evidence
CcpA Negative +38:+51 3039911..3039924 TGAAAGCGTTACCA Grundy FJ, et al. (1994): DB SDM
CodY Negative ND ND ND Fisher SH (1999): Unpublished data
SigA Promoter -52:+18 3039944..3040013 GGTTTATATTTTAAAAATTGAGAAGAATATGAATATATACTATAATAATTGTGACAACTTCAGCAAAGGG Grundy FJ, et al. (1994): PE

Terminator

Terminator sequence Absolute position Position from stop codon Free energy [kcal/mol] Downstream of
TCAATCGTCCCTTCGTGTAAACGAAGGGGCGTTTTTTATTTTAATT
     >>>>>>>>>>>    <<<<<<<<<<<
3037906..3037931
282..307
-22.5
acsA
